Thiamine diphosphate biosynthesis in Legionella pneumophila (strain Paris)

Class: Cofactor biosynthesis

Member: Thiazole synthase, gene thiG (lpp1525), UniProt Q5X4Z5, EC 2.8.1.10
  [ThiS sulfur-carrier protein]-C-terminal-Gly-aminoethanethioate + 2-iminoacetate + 1-deoxy-D-xylulose 5-phosphate = [ThiS sulfur-carrier protein]-C-terminal Gly-Gly + 2-[(2R,5Z)-2-carboxy-4-methylthiazol-5(2H)-ylidene]ethyl phosphate + 2 H2O + H(+) [RHEA:26297]
  Location: Cytoplasm
  Function: Catalyzes the rearrangement of 1-deoxy-D-xylulose 5-phosphate (DXP) to produce the thiazole phosphate moiety of thiamine. Sulfur is provided by the thiocarboxylate moiety of the carrier protein ThiS. In vitro, sulfur can be provided by H(2)S.
  Evidence for the pathway: by sequence model
